Organism: Alkaliphilus metalliredigens (strain QYMF)

Sub-pathway: (S)-dihydroorotate from bicarbonate
Step 2 of 3: Aspartate carbamoyltransferase catalytic subunit, gene pyrB (Amet_4200), UniProt A6TVR2, EC 2.1.3.2
  carbamoyl phosphate + L-aspartate = N-carbamoyl-L-aspartate + phosphate + H(+) [RHEA:20013]
  Evidence for the pathway: by sequence model

Sub-pathway: orotate from (S)-dihydroorotate (NAD(+) route)
Step 1 of 1: Dihydroorotate dehydrogenase B (NAD(+)), catalytic subunit, gene pyrD (Amet_4208), UniProt A6TVS0, EC 1.3.1.14
  (S)-dihydroorotate + NAD(+) = orotate + NADH + H(+) [RHEA:13513]
  Cofactors: FMN
  Location: Cytoplasm

Pathway: UMP biosynthesis via de novo pathway (pyrimidine metabolism) in Alkaliphilus metalliredigens (strain QYMF).
